Antipsychotic Agents
Mus musculus, Comparative Toxicogenomics Database, MeSH D014150

Effects on cell and tissue processes:
- Antipsychotic Agents inhibits the reaction [Dronabinol results in decreased sensory processing] (PMID 28220044)
